# SFTPB, surfactant protein B (Macaca mulatta)

Lipid-related gene in the LIPID MAPS Proteome Database (LMP014816). Gene ID 696477. UniProt G7NAJ3.

Alternate names: surfactant protein B; surfactant, pulmonary-associated protein B;
Map Location: chromosome:13
GO process: sphingolipid metabolic process (IEA)
GO component: lysosome (IEA)
Domains: Saposin; Saposin B; Saposin type A; Saposin-like; Saposin-like type B, 1; Saposin-like type B, 2